Candidate Homo sapiens genes, from OCR of the figure and alias matching: PTCRA, A4GALT

Caption: Cytosolic bioreaction network of S. cerevisiae. The bold arrows indicate the recombinant phosphoketolase pathway. Direct hydrolysis of acetyl-P may be catalyzed, for example, by [H+]ATPase (). Abbreviations: PK, phosphoketolase; PTA, phosphotransacetylase; ACDH, acetaldehyde dehydrogenase (acylating); ACH1, acetyl-CoA hydrolase; ALDx, aldehyde dehydrogenase isoenzymes.
Paper: Metabolic Engineering of a Phosphoketolase Pathway for Pentose Catabolism in Saccharomyces cerevisiae. Marco Sonderegger, et al. Appl Environ Microbiol. 2004 May;70(5):2892-2897. PMC404438, F1
Pathway figure: Cytosolic bioreaction network of S
